Inhibition of miR-675 on TGFB signaling and OC progression
MiR-675 Inhibits Primary Ovarian Tumor Growth and Metastasis by Suppressing EMT and TGFβ Signaling. Xinxin Zhao, et al. J Cancer. 2025;16(1). PMC11660139, F8

Summary of inhibition of miR-675 on TGFβ signaling and OC progression. miR-675 disrupts key processes involved in OC progression and metastasis by targeting the TGFβ signaling pathway and EMT. This figure was created with BioRender.com

Text mining of the figure suggests these Homo sapiens genes: SMAD2, SMAD3, SMAD4, MIR675
